Molybdopterin guanine dinucleotide
KEGG compound C19928

Properties:
  Formula: C20H24N10O13P2S2
  Exact mass: 738.0441
  Mol weight: 738.55

Cross-references:
  CAS: 128007-95-4
  PubChem: 135626394
  KNApSAcK: C00019567
